Proposed biosynthetic pathway of rhizobitoxine and relevant metabolism
DNA Sequence and Mutational Analysis of Rhizobitoxine Biosynthesis Genes in Bradyrhizobium elkanii. Tsuyoshi Yasuta, et al. Appl Environ Microbiol. 2001 Nov;67(11):4999-5009. PMC93263, F7
